Organism: Escherichia coli K-12 MG1655
Source: ECMDB

## Proteins
DNA ligase (ligA, b2411, P15042); DNA ligase B (ligB, b3647, P25772); DNA primase (dnaG, b3066, P0ABS5); Replicative DNA helicase (dnaB, b4052, P0ACB0); Ribonuclease HI (rnhA, b0214, P0A7Y4); Ribonuclease HII (rnhB, b0183, P10442); Single-stranded DNA-binding protein (ssb, b4059, P0AGE0)

## Metabolites
ADP; Adenosine monophosphate; Adenosine triphosphate; NAD; NMN; Phosphate; Water

Pathway: DNA replication (eco03030)